Prss29 (MGI:MGI:2149952)
Organism: Mus musculus
Type: Gene Ontology causal activity model

Annotated activities:
- Prss29 acts causally upstream of or within blastocyst hatching [mutant phenotype: PMID 17156484]
- Prss29 acts causally upstream of or within embryo implantation [genetic interaction: PMID 17156484]
- Prss29 acts causally upstream of or within proteolysis [direct assay: PMID 17156484]
- Prss29 has protein binding; input Prss28 [physical interaction: PMID 17156484]
- Prss29 has serine-type peptidase activity [direct assay: PMID 17156484]
Other statements:
- Prss29 (located in extracellular region) [direct assay: PMID 17156484]